Organism: Bacillus subtilis (strain 168)

Member: Galactokinase, gene galK (BSU38200), UniProt P39574, EC 2.7.1.6
  alpha-D-galactose + ATP = alpha-D-galactose 1-phosphate + ADP + H(+) [RHEA:13553]
  Location: Cytoplasm
  Function: Catalyzes the transfer of the gamma-phosphate of ATP to D-galactose to form alpha-D-galactose-1-phosphate (Gal-1-P).
  Evidence for the pathway: by sequence model
Member: Galactose-1-phosphate uridylyltransferase, gene galT (BSU38190), UniProt P39575, EC 2.7.7.12
  alpha-D-galactose 1-phosphate + UDP-alpha-D-glucose = alpha-D-glucose 1-phosphate + UDP-alpha-D-galactose [RHEA:13989]
  Location: Cytoplasm

Pathway: galactose metabolism (carbohydrate metabolism) in Bacillus subtilis (strain 168).
